Role of SLC24A2 (NCKX2) in cone phototransduction, photoresponse recovery step (Human)
Organism: Homo sapiens
Type: Gene Ontology causal activity model
Gene products: CNGA3, CNGB3, GUCA1A, GUCY2D, SLC24A2

Activities in causal order:
1. calcium, potassium:sodium antiporter activity, enabled by SLC24A2 [PMID 26631410]
   calcium(2+) (located in cytosol) => calcium(2+) (located in extracellular region) [PMID 26631410]
   occurs in: photoreceptor outer segment membrane (part of retinal cone cell) [GO_REF:0000024]
   part of: intracellular calcium ion homeostasis (part of photoresponse recovery (part of visual perception)) [GO_REF:0000024]
   indirectly positively regulates (+) step 2 (GUCA1A calcium sensitive guanylate cyclase activator activity) [PMID 26631410]
2. calcium sensitive guanylate cyclase activator activity, enabled by GUCA1A [PMID 30622141]
   input: GUCY2D [GO_REF:0000024]
   occurs in: photoreceptor outer segment membrane (part of retinal cone cell) [PMID 9620085]
   part of: cellular response to calcium ion (part of photoresponse recovery (part of visual perception)) [GO_REF:0000024]
   small-molecule inhibitor (-): calcium(2+) (located in cytosol)
   directly positively regulates (+) step 3 (GUCY2D guanylate cyclase activity) [PMID 18541533]
3. guanylate cyclase activity, enabled by GUCY2D [PMID 21928830, PMID 30319355]
   GTP(4-) (located in cytosol) => 3',5'-cyclic GMP(1-) (located in cytosol) [PMID 21928830]
   occurs in: photoreceptor outer segment membrane (part of retinal cone cell) [PMID 7912093]
   part of: photoresponse recovery (part of regulation of opsin-mediated signaling pathway (part of visual perception)) [GO_REF:0000036]
4. intracellularly cGMP-activated cation channel activity, enabled by intracellular cyclic nucleotide activated cation channel complex (made of CNGA3, CNGB3) [PMID 12815043]
   occurs in: photoreceptor outer segment membrane (part of retinal cone cell) [GO_REF:0000024]
   part of: visual perception [PMID 10958649, PMID 11536077, PMID 15712225]
   small-molecule activator (+): 3',5'-cyclic GMP(1-) (located in cytosol)